RPS27P29 (Homo sapiens): relations recorded in Comparative Toxicogenomics Database

RPS27P29 is affected by Copper [PMID 24690739]; chloropicrin [PMID 26352163]; disulfiram [PMID 24690739].